Reaction: all-trans-4,4'-diapolycopene + 4 a reduced two electron carrier + 4 O2 = all-trans-4,4'-diapolycopene-4,4'-dial + 4 Acceptor + 6 H2O
Not balanced or not checked.
Compounds:
- all-trans-4,4'-diapolycopene (MNXM1810; chebi:62449), C30H40, charge 0, SMILES CC(C)=C/C=C/C(C)=C/C=C/C(C)=C/C=C/C=C(C)/C=C/C=C(C)/C=C/C=C(C)C
- a reduced two electron carrier (MNXM36; metacycM:Donor-H2), H4*, charge 0, SMILES [H][*]([H])([H])[H]
- O2 (MNXM735438; chebi:15379), O2, charge 0, SMILES O=O
- all-trans-4,4'-diapolycopene-4,4'-dial (MNXM4352; chebi:62450), C30H36O2, charge 0, SMILES C/C(C=O)=C\C=C\C(C)=C\C=C\C(C)=C\C=C\C=C(C)\C=C\C=C(C)\C=C\C=C(/C)C=O
- Acceptor (MNXM8975; keggC:C00028)
- H2O (WATER; mnx:WATER), H2O, charge 0, SMILES [H]O[H]

The same reaction in each source database:
- MetaCyc: all-trans-4,4'-diapolycopene + 4 a reduced two electron carrier + 4 dioxygen => 4,4'-diapolycopen-4,4'-dial + 4 an oxidized electron carrier + 6 H2O
- ModelSEED: 4 O2 + 4,4'-Diapolycopene + 4 Donor-H2 = 6 H2O + 4,4'-Diapolycopenedial + 4 Acceptor

Names: crtP (ambiguous); 4,4'-diapolycopene,AH2:oxygen oxidoreductase (4,4'-hydroxylating); RXN-12223.c; diapolycopene oxygenase
EC numbers: 1.14.99.44 (diapolycopene oxygenase)
Source identifiers: MetaCyc RXN-12223, ModelSEED rxn22631
MetaNetX MNXR117423
